4 reactions in ModelSEED biochemistry, ordered through shared intermediates.

1. 3-chlorobenzoate hydroxylase (rxn25900): NADH + O2 + H+ + 3-chlorobenzoate => NAD + 3-chloro-3,5-cyclohexadiene-l,2-diol-1-carboxylate. EC 1.14.12.-
2. 3-Chloro-3,5-cyclohexadiene-l,2-diol-1-carboxylate dehydrogenase (rxn25902): NAD + 3-chloro-3,5-cyclohexadiene-l,2-diol-1-carboxylate => NADH + CO2 + 3-Chlorocatechol. EC 1.3.1.-
3. 3-chlorobenzoate hydroxylase (rxn25901): NADH + O2 + H+ + 3-chlorobenzoate => NAD + 5-chloro-3,5-cyclohexadiene-l,2-diol-1-carboxylate. EC 1.14.12.-
4. 5-Chloro-3,5-cyclohexadiene-l,2-diol-1-carboxylate dehydrogenase (rxn25903): NAD + 5-chloro-3,5-cyclohexadiene-l,2-diol-1-carboxylate => NADH + CO2 + 4-Chlorocatechol. EC 1.3.1.-

The MetaCyc pathway above is 3-chlorobenzoate degradation I (via chlorocatechol).
Classes: 3-Chlorobenzoate Degradation; Chlorobenzoate Degradation; Chloroaromatic Compound Degradation; Chlorinated Compound Degradation; Aromatic Compound Degradation; Degradation/Utilization/Assimilation